SRCAP-(SWR-C)
Signalling relations curated in SPIKE. Organism: Homo sapiens.
Chromatin remodeling

Complex with members: VPS72, ZNHIT1, RUVBL1, RUVBL2, ACTL6A, ACTR6, YEATS4, DMAP1, H2AZ1, Actin
Downstream: SRCAP-(SWR-C) activates (+) H2AZ1 by physical interaction [Ruhl 2006, PMID 16634648]
Downstream: SRCAP-(SWR-C) activates (+) H2A, acting on H2AZ1 [Morrison 2009, PMID 19424290]